Curated chemical-gene interactions, Comparative Toxicogenomics Database (part 2 of 2)
Organism: Homo sapiens

- the compound analog inhibits the reaction [Cadmium affects apoptotic DNA fragmentation], in U937 Cells (PMID 10970901)
- the compound inhibits the reaction [Gemcitabine results in increased apoptotic DNA fragmentation], in Lung, Cell Line, Tumor (PMID 15726400)
- the compound analog affects the reaction [SRRT protein affects apoptotic process], in Brain, Cell Line, Tumor (PMID 30349053)
- the compound analog inhibits the reaction [15-deoxy-delta(12,14)-prostaglandin J2 results in increased apoptotic process], in Epithelial Cells, Cell Line, Tumor (PMID 14514760)
- the compound analog inhibits the reaction [6,7-dimethoxy-2-(pyrrolidin-1-yl)-N-(5-(pyrrolidin-1-yl)pentyl)quinazolin-4-amine results in increased apoptotic process], in Neurons, Cell Line, Tumor (PMID 28073004)
- the compound analog inhibits the reaction [acetylbritannilatone analog results in increased apoptotic process], in Larynx, Cell Line, Tumor (PMID 27262408)
- the compound analog inhibits the reaction [Arsenic Trioxide promotes the reaction [Ethacrynic Acid results in increased apoptotic process]], in HL-60 Cells (PMID 23082001)
- the compound analog inhibits the reaction [aurin results in increased apoptotic process], in Skin, Cell Line, Tumor (PMID 25477506)
- the compound analog inhibits the reaction [Cadmium Compounds results in increased apoptotic process], in Esophagus, Cell Line, Tumor (PMID 25684395)
- the compound analog inhibits the reaction [CD 437 results in increased apoptotic process], in Jurkat Cells (PMID 9343396)
- the compound analog inhibits the reaction [Dactinomycin results in increased apoptotic process], in Epithelial Cells, Cells, Cultured (PMID 20616036)
- the compound analog inhibits the reaction [[diallyl disulfide co-treated with TNFSF10 protein] results in increased apoptotic process], in Colon, Cell Line, Tumor (PMID 30677442)
- the compound analog inhibits the reaction [Diethylhexyl Phthalate results in increased apoptotic process], in Neurons, Cell Line, Tumor (PMID 25068794)
- the compound analog inhibits the reaction [Doxorubicin promotes the reaction [ABT-737 results in increased apoptotic process]], in Bone and Bones, Cell Line, Tumor (PMID 26416351)
- the compound analog inhibits the reaction [Edaravone analog results in increased apoptotic process], in Esophagus, Cell Line, Tumor (PMID 25684395)
- the compound analog inhibits the reaction [esculetin results in increased apoptotic process], in Stomach, Cell Line, Tumor (PMID 26388407)
- the compound analog inhibits the reaction [Gold analog results in increased apoptotic process], in Neutrophils (PMID 26551149)
- the compound analog inhibits the reaction [jaceosidin results in increased apoptotic process], in Kidney, Cell Line, Tumor (PMID 27729209)
- the compound analog inhibits the reaction [mono-(2-ethylhexyl)phthalate results in increased apoptotic process], in Liver, Cell Line (PMID 24706461)
- the compound analog inhibits the reaction [NCQ 344 results in increased apoptotic process], in HL-60 Cells (PMID 10996300)
- the compound analog inhibits the reaction [NCQ 436 results in increased apoptotic process], in HL-60 Cells (PMID 10996300)
- the compound analog inhibits the reaction [N-methylisoindigotin results in increased apoptotic process], in Pancreas, Cell Line, Tumor (PMID 26887594)
- the compound analog inhibits the reaction [palbociclib results in increased apoptotic process], in Blood, Cell Line, Tumor (PMID 27099147)
- the compound analog inhibits the reaction [Paraquat results in increased apoptotic process], in Neurons, Cell Line, Tumor (PMID 18056701)
- the compound analog inhibits the reaction [Plant Extracts results in increased apoptotic process], in HT29 Cells (PMID 25449198)
- the compound analog inhibits the reaction [Plant Extracts results in increased apoptotic process], in HCT116 Cells (PMID 25449198)
- the compound analog inhibits the reaction [[prolinedithiocarbamate analog co-treated with cupric chloride] results in increased apoptotic process], in Breast, Cell Line, Tumor (PMID 21035945)
- the compound analog inhibits the reaction [Propofol results in increased apoptotic process], in Brain, Cell Line, Tumor (PMID 28804952)
- the compound analog inhibits the reaction [Quercetin results in increased apoptotic process], in Lung, Cell Line, Tumor (PMID 14688022)
- the compound analog inhibits the reaction [[Quercetin results in increased susceptibility to TNFSF10 protein] which results in increased apoptotic process], in B-Lymphocytes, Cell Line, Tumor (PMID 21933852)
- the compound analog inhibits the reaction [rottlerin results in increased apoptotic process], in Pancreas, Neoplastic Stem Cells, Cells, Cultured (PMID 22902833)
- the compound analog inhibits the reaction [salicyl hydrazide analog results in increased apoptotic process], in Esophagus, Cell Line, Tumor (PMID 25684395)
- the compound analog inhibits the reaction [[shogaol co-treated with TNFSF10 protein] results in increased apoptotic process], in Kidney, Cell Line, Tumor (PMID 25619640)
- the compound analog inhibits the reaction [Silybin results in increased apoptotic process], in HT29 Cells (PMID 24440808)
- the compound analog inhibits the reaction [[Sorafenib affects the localization of PRKN protein] which results in increased apoptotic process], in HeLa Cells (PMID 28673964)
- the compound analog inhibits the reaction [[Sorafenib co-treated with PRKN protein] results in increased apoptotic process], in HeLa Cells (PMID 28673964)
- the compound analog inhibits the reaction [sulphoraphene results in increased apoptotic process], in Blood, Cell Line, Tumor (PMID 29247643)
- the compound analog inhibits the reaction [thymoquinone results in increased apoptotic process], in Urinary Bladder, Cell Line, Tumor (PMID 29981725)
- the compound analog inhibits the reaction [[TNFSF10 protein results in increased susceptibility to Apigenin] which results in increased apoptotic process], in Liver, Cell Line, Tumor (PMID 29247770)
- the compound analog results in increased apoptotic process, in Larynx, Cell Line, Tumor (PMID 27262408)
- the compound deficiency inhibits the reaction [Paraquat results in increased apoptotic process], in Brain, Cell Line, Tumor (PMID 22987761)
- the compound inhibits the reaction [alvocidib results in increased apoptotic process], in Cervix Uteri, HeLa Cells (PMID 10896673)
- the compound inhibits the reaction [alvocidib results in increased apoptotic process], in Lung, Cell Line, Tumor (PMID 10896673)
- the compound inhibits the reaction [[CALM2 protein affects the susceptibility to Afatinib] which affects apoptotic process], in Stomach, Cell Line, Tumor (PMID 36460225)
- the compound inhibits the reaction [Camptothecin results in increased apoptotic process], in Cervix Uteri, HeLa Cells (PMID 10896673)
- the compound inhibits the reaction [[Chlorpromazine co-treated with IL2 protein] results in increased apoptotic process], in Lymphocytes (PMID 11014349)
- the compound inhibits the reaction [Gemcitabine results in increased apoptotic process], in Lung, Cell Line, Tumor (PMID 15726400)
- the compound inhibits the reaction [Mannitol results in increased apoptotic process], in Neurons, Cell Line, Tumor (PMID 12011046)
- the compound inhibits the reaction [MCL1 protein affects the reaction [[Resveratrol co-treated with Clofarabine] results in increased apoptotic process]], in Lung, Cell Line, Tumor (PMID 24924397)
- the compound inhibits the reaction [[Resveratrol co-treated with Clofarabine] affects apoptotic process], in Epithelial Cells, Cell Line, Transformed (PMID 24924397)
- the compound inhibits the reaction [[Resveratrol co-treated with Clofarabine] results in increased apoptotic process], in Lung, Cell Line, Tumor (PMID 24924397)
- the compound inhibits the reaction [Rotenone results in increased apoptotic process], in Neurons, Cell Line (PMID 14976342)
- the compound analog inhibits the reaction [chromium hexavalent ion results in increased autophagy], in A549 Cells (PMID 30416085)
- the compound analog affects the reaction [cryptotanshinone results in increased cell death], in Colon, Cell Line, Tumor (PMID 28600121)
- the compound analog inhibits the reaction [28-O-acetylbetulin-3-ylglucopyranoside results in increased cell death], in Brain, Astrocytes, Cell Line, Tumor (PMID 22343715)
- the compound analog inhibits the reaction [9-hydroxycanthin-6-one results in increased cell death], in Ovary, Tumor Cells, Cultured (PMID 29225138)
- the compound analog inhibits the reaction [bisnaphthalimidopropylspermidine results in increased cell death], in HL-60 Cells (PMID 29966682)
- the compound analog inhibits the reaction [Bortezomib promotes the reaction [gambogic acid results in increased cell death]], in Hep G2 Cells (PMID 24291039)
- the compound analog inhibits the reaction [[Cycloheximide co-treated with TNFSF10 protein] results in increased cell death], in Brain, Astrocytes, Cell Line, Tumor (PMID 22343715)
- the compound analog inhibits the reaction [[diallyl trisulfide results in increased susceptibility to TNFSF10 protein] which results in increased cell death], in Neuroglia, Cell Line, Tumor (PMID 28571773)
- the compound analog inhibits the reaction [Gallic Acid results in increased cell death], in Brain, Cell Line, Tumor (PMID 27060209)
- the compound analog inhibits the reaction [gambogic acid promotes the reaction [Bortezomib results in increased cell death]], in Hep G2 Cells (PMID 24291039)
- the compound analog inhibits the reaction [nilotinib results in increased cell death], in Ovary, Cell Line, Tumor (PMID 26549707)
- the compound analog inhibits the reaction [Organometallic Compounds results in increased cell death], in HeLa Cells (PMID 24905917)
- the compound analog inhibits the reaction [Organoselenium Compounds results in increased cell death], in HeLa Cells (PMID 24905917)
- the compound analog inhibits the reaction [Paraquat results in increased cell death], in Neurons, Cell Line, Tumor (PMID 18056701)
- the compound analog inhibits the reaction [Penicillamine results in increased cell death], in Skin, Cell Line, Tumor (PMID 22843330)
- the compound analog inhibits the reaction [Quinacrine results in increased cell death], in U937 Cells (PMID 28867437)
- the compound analog inhibits the reaction [quinocetone results in increased cell death], in Hep G2 Cells (PMID 29229420)
- the compound analog promotes the reaction [copper (N-2-hydroxyacetophenone)glycinate results in increased cell death], in T-Lymphocytes, Cell Line, Tumor (PMID 21409205)
- the compound inhibits the reaction [Acetylcysteine inhibits the reaction [[8-((4-chlorophenyl)thio)cyclic-3',5'-AMP affects cellular response to X-ray] which results in decreased cell death]], in Blood, Cell Line, Tumor (PMID 38042493)
- the compound inhibits the reaction [[Acetylcysteine results in increased susceptibility to 8-((4-chlorophenyl)thio)cyclic-3',5'-AMP] which results in increased cell death], in Blood, Cell Line, Tumor (PMID 38042493)
- the compound results in increased cell death, in U937 Cells (PMID 18253089)
- Chloroquine promotes the reaction [the compound results in increased cell death], in U937 Cells (PMID 18253089)
- Sirolimus inhibits the reaction [the compound results in increased cell death], in U937 Cells (PMID 18253089)
- the compound analog inhibits the reaction [Biological Products results in decreased cell growth], in K562 Cells (PMID 30465897)
- the compound analog inhibits the reaction [bisnaphthalimidopropylspermidine results in decreased cell growth], in HL-60 Cells (PMID 29966682)
- the compound analog promotes the reaction [3-methyladenine inhibits the reaction [sulphoraphene results in decreased cell growth]], in Blood, Cell Line, Tumor (PMID 29247643)
- the compound analog inhibits the reaction [astin B results in decreased cell population proliferation], in Liver, Cell Line (PMID 25219577)
- the compound analog inhibits the reaction [aurin results in decreased cell population proliferation], in Skin, Cell Line, Tumor (PMID 25477506)
- the compound analog inhibits the reaction [embelin results in decreased cell population proliferation], in Pancreas, Cell Line, Tumor (PMID 24694877)
- the compound analog inhibits the reaction [esculetin results in decreased cell population proliferation], in Stomach, Cell Line, Tumor (PMID 26388407)
- the compound inhibits the reaction [Fingolimod Hydrochloride results in decreased cell population proliferation], in Brain, Cell Line, Tumor (PMID 25939952)
- the compound inhibits the reaction [Oligopeptides analog results in decreased cell population proliferation], in Neuroglia, Cell Line, Tumor (PMID 24875536)
- the compound promotes the reaction [4-iodo-2,5-dimethoxy-beta-phenethylamine results in decreased cellular metabolic process], in Neurons, Cell Line, Tumor (PMID 39956257)
- the compound results in increased negative regulation of apoptotic process, in Liver, Cell Line (PMID 35595033)
- the compound results in increased negative regulation of apoptotic process, in Hep G2 Cells (PMID 35595033)
- the compound inhibits the reaction [Acetaldehyde results in increased negative regulation of cell population proliferation], in Hep G2 Cells (PMID 35595033)
- the compound inhibits the reaction [Acetaldehyde results in increased negative regulation of cell population proliferation], in Hepatocytes, Cell Line (PMID 35595033)
- the compound inhibits the reaction [Ethanol results in increased negative regulation of cell population proliferation], in Hep G2 Cells (PMID 35595033)
- the compound inhibits the reaction [Ethanol results in increased negative regulation of cell population proliferation], in Hepatocytes, Cell Line (PMID 35595033)
- the compound analog inhibits the reaction [acetylbritannilatone analog results in increased negative regulation of mitotic cell cycle], in Larynx, Cell Line, Tumor (PMID 27262408)
- the compound analog inhibits the reaction [bisnaphthalimidopropylspermidine results in increased negative regulation of mitotic cell cycle], in HL-60 Cells (PMID 29966682)
- the compound analog inhibits the reaction [NCQ 344 results in increased nucleic acid phosphodiester bond hydrolysis], in HL-60 Cells (PMID 10996300)
- the compound analog inhibits the reaction [NCQ 436 results in increased nucleic acid phosphodiester bond hydrolysis], in HL-60 Cells (PMID 10996300)
- the compound analog inhibits the reaction [arsenite results in increased positive regulation of apoptotic process], in HeLa Cells (PMID 15316071)
- the compound inhibits the reaction [carfilzomib results in increased positive regulation of apoptotic process], in Plasma Cells, Cell Line, Tumor (PMID 27769052)
- the compound inhibits the reaction [[norcantharidin co-treated with Paclitaxel] results in increased positive regulation of apoptotic process], in Prostate, Cell Line, Tumor (PMID 34272796)
- the compound inhibits the reaction [[Verapamil co-treated with gambogic acid] affects positive regulation of apoptotic process], in Hep G2 Cells (PMID 24373880)
- the compound inhibits the reaction [[Verapamil co-treated with gambogic acid] affects positive regulation of apoptotic process], in K562 Cells (PMID 24373880)
- the compound inhibits the reaction [Quercetin results in increased positive regulation of cysteine-type endopeptidase activity involved in execution phase of apoptosis], in Pleura, Epithelial Cells, Cell Line, Tumor (PMID 25896339)
- the compound inhibits the reaction [Quercetin results in decreased positive regulation of mitotic cell cycle], in Pleura, Epithelial Cells, Cell Line, Tumor (PMID 25896339)
- the compound analog inhibits the reaction [quinocetone results in increased protein complex oligomerization], in Hep G2 Cells (PMID 29229420)
- the compound analog inhibits the reaction [[quinocetone results in increased protein complex oligomerization] promotes the reaction [VDAC2 protein binds to VDAC2 protein]], in Hep G2 Cells (PMID 29229420)
- the compound analog promotes the reaction [TNF protein results in increased reactive oxygen species biosynthetic process], in Fibroblasts, Cell Line, Tumor (PMID 23000518)
- the compound analog inhibits the reaction [Cadmium affects regulation of mitochondrial membrane potential], in U937 Cells (PMID 10970901)
- the compound analog inhibits the reaction [Paraquat affects regulation of mitochondrial membrane potential], in Neurons, Cell Line, Tumor (PMID 18056701)
- the compound analog inhibits the reaction [sauchinone affects regulation of mitochondrial membrane potential], in Liver, Cell Line, Tumor (PMID 27871897)
- the compound analog promotes the reaction [TNF protein results in increased release of cytochrome c from mitochondria], in Fibroblasts, Cell Line, Tumor (PMID 23000518)
- the compound analog inhibits the reaction [Acrolein results in increased rRNA catabolic process], in HCT116 Cells (PMID 29964147)

Compound: benzyloxycarbonyl-valyl-alanyl-aspartic acid (MeSH C517629)
